Organism: not recorded

Function
Corticotropin (ACTH or adrenocorticotropic hormone) is a polypeptide hormone produced and secreted by the pituitary gland. It is an important player in the hypothalamic-pituitary-adrenal axis.

Enzyme or complex: Cetuximab (adrenocorticotropin)